Relations of Homo sapiens TRIB2 in Comparative Toxicogenomics Database, through Pathway Commons
This database curates links between chemicals and genes. Its gene-to-gene pairs are inferred by rule, often only because both genes are linked to the same chemical, so the cited papers may not show a direct effect.

TRIB2 has its expression controlled by NOG [PMID 27188386]; PPARA [PMID 19710929]; PPARD [PMID 16197558].
TRIB2 is affected by 17beta-estradiol [PMID 14699072, 17404688, 20660070]; 17beta-hydroxy-5alpha-androstan-3-one [PMID 29581250]; 2,3,7,8-tetrachlorodibenzodioxine [PMID 21296121, 33387578]; 5-fluorouracil [PMID 16510598]; Arsenic Trioxide [PMID 20458559]; BKM120 [PMID 36139627]; CGP 52608 [PMID 28238834]; GW 501516 [PMID 16197558]; N(alpha)-methyl-L-tryptophan [PMID 31054353]; Nicotine [PMID 16949557]; S-(1,2-dichlorovinyl)-L-cysteine [PMID 35811015]; Selenium [PMID 19244175]; T-2 toxin [PMID 34581912]; all-trans-retinoic acid [PMID 16012519, 23724009]; atrazine [PMID 22378314]; benzo[a]pyrene [PMID 27901495]; benzo[a]pyrene diol epoxide I [PMID 20382639]; bilirubin IXalpha [PMID 20196124]; crocidolite asbestos [PMID 17331233]; cyclosporin A [PMID 19770486, 20106945, 21865292]; diallyl trisulfide [PMID 34995734]; dorsomorphin [PMID 27188386]; doxorubicin [PMID 29803840]; entinostat [PMID 26272509, 27188386]; formaldehyde [PMID 23649840].
TRIB2 is affected by hydralazine [PMID 17183730]; ionomycin [PMID 15477007]; irinotecan [PMID 18927307]; iron dichloride [PMID 35984750]; lipopolysaccharide [PMID 35811015]; methyl methanesulfonate [PMID 23649840]; methylarsonous acid [PMID 23487506]; methylisothiazolinone [PMID 31629900]; mifepristone [PMID 17584828]; paracetamol [PMID 21420995, 33387578]; phorbol 13-acetate 12-myristate [PMID 15477007]; pirinixic acid [PMID 19710929]; potassium chromate [PMID 22714537]; progesterone [PMID 17404688, 20660070, 23012394]; pyrrolidine dithiocarbamate [PMID 15477007]; raloxifene hydrochloride [PMID 14699072]; sodium arsenite [PMID 21281968, 28589171, 29301061, 34032870, 36209798, 37682722]; sotorasib [PMID 36139627]; tamoxifen [PMID 14699072]; temozolomide [PMID 31758290]; tert-butyl hydroperoxide [PMID 15336504]; trametinib [PMID 36139627]; trichostatin A [PMID 24935251]; valproic acid [PMID 17183730, 23179753, 25192806, 25979313, 26272509, 27188386 and 1 more].
TRIB2 is in a complex with RORA.